Organism: Escherichia coli K-12
EC: 2.7.1.49; 2.7.4.7
Copies in the complex: 4

Function:
Involved in phosphomethylpyrimidine kinase activity. Catalyzes the phosphorylation of hydroxymethylpyrimidine phosphate (HMP-P) to HMP-PP, and of HMP to HMP-P. Shows no activity with pyridoxal, pyridoxamine or pyridoxine.

Reactions catalysed:
4-amino-2-methyl-5-phosphomethylpyrimidine + Adenosine triphosphate => Adenosine diphosphate + 4-amino-2-methyl-5-diphosphomethylpyrimidine

Enzyme or complex: hydroxymethylpyrimidine kinase / phosphohydroxymethylpyrimidine kinase (Hydroxymethylpyrimidine/phosphomethylpyrimidine kinase, thiD, UniProt P76422)